Naphthoquinones
organism not stated, Comparative Toxicogenomics Database, MeSH D009285

Naphthoquinones analog results in decreased activity of protein:
- CDC25A (PMID 15582411)
